CDK5 phosphorylation substrates during neuronal migration
Cytoskeleton in action: Lissencephaly, a neuronal migration disorder. Hyang Mi Moon, et al. Wiley Interdiscip Rev Dev Biol. ;2(2):229-245. PMC3593794, F6

CDK5 phosphorylation substrates during neuronal migration. When CDK5 is activated by binding of CDK5R1 (p35)/CDK5R2 (p39), this kinase phosphorylates multiple substrates in migrating neurons. Among those substrates, DCX, NDEL1, MTAP1B and PTK2 (FAK) are MT-regulating proteins. A very interesting phosphorylation substrate of CDK5 is CDKN1B (p27kip1). P-CDKN1B suppresses RHOA GTPase activity. RHOA-ROCK-LIMK1-CFL1 and RHOA-ROCK-MLC signaling pathway have been implicated in actin cytoskeletal remodeling during neuronal migration. CDK5 indirectly affects these actin-regulating signaling pathways by modulating CDK5N1B function. (Blue proteins: MT regulators, red proteins: actin regulators)

Text mining of the figure suggests these Homo sapiens genes: NDEL1, PTK2, DCX, CDK5, CDK5R1, CDKN1B, RHOA, LIMK1, CFL1
